Reaction: H(+) (MNXM1) + NDP-4-dehydro-26-dideoxy-D-glucose (MNXM588048) + NADPH (MNXM738702) = NDP-26-dideoxy-D-threo-4-hexulose (MNXM588046) + NADP(+) (MNXM5)
Mass and charge balanced.
Compounds:
- H(+) (MNXM1; mnx:PROTON), H, charge 1, SMILES [H+]
- NDP-4-dehydro-26-dideoxy-D-glucose (MNXM588048; seedM:cpd27649), C11H14O12P2*2, charge -2, SMILES [*][C@@H]1[C@H](O)[C@@H](COP(=O)([O-])OP(=O)([O-])O[C@@H]2CC(=O)C(=O)[C@@H](C)O2)O[C@H]1[*]
- NADPH (MNXM738702; chebi:57783), C21H26N7O17P3, charge -4, SMILES NC(=O)C1=CN([C@@H]2O[C@H](COP(=O)([O-])OP(=O)([O-])OC[C@H]3O[C@@H](N4C=NC5=C4N=CN=C5N)[C@H](OP(=O)([O-])[O-])[C@@H]3O)[C@@H](O)[C@H]2O)C=CC1
- NDP-26-dideoxy-D-threo-4-hexulose (MNXM588046; seedM:cpd27647), C11H16O12P2*2, charge -2, SMILES [*][C@@H]1[C@H](O)[C@@H](COP(=O)([O-])OP(=O)([O-])O[C@@H]2C[C@@H](O)C(=O)[C@@H](C)O2)O[C@H]1[*]
- NADP(+) (MNXM5; chebi:58349), C21H25N7O17P3, charge -3, SMILES NC(=O)C1=CC=C[N+]([C@@H]2O[C@H](COP(=O)([O-])OP(=O)([O-])OC[C@H]3O[C@@H](N4C=NC5=C4N=CN=C5N)[C@H](OP(=O)([O-])[O-])[C@@H]3O)[C@@H](O)[C@H]2O)=C1

The same reaction in each source database:
- ModelSEED: NADP + NDP-26-dideoxy-D-threo-4-hexulose = NADPH + H+ + NDP-4-dehydro-26-dideoxy-D-glucose

Names: NDP-4-dehydro-2,6-dideoxy-alpha-D-glucose 3-ketoreductase; RXN-11992.c
EC numbers: 1.1.1.-
Source identifiers: ModelSEED rxn22297
MetaNetX MNXR176240
